Pathway: protein lipoylation via endogenous pathway
Organism: Salinispora arenicola (strain CNS-205)

Class: Protein modification

Sub-pathway: protein N(6)-(lipoyl)lysine from octanoyl-[acyl-carrier-protein]
Step 1 of 2: Octanoyltransferase, gene lipB (Sare_3560), UniProt A8LYF4, EC 2.3.1.181
  octanoyl-[ACP] + L-lysyl-[protein] = N(6)-octanoyl-L-lysyl-[protein] + holo-[ACP] + H(+) [RHEA:17665]
  Location: Cytoplasm
  Evidence for the pathway: by sequence model
